Drug group: beta2-Adrenergic receptor antagonist
KEGG drug group DG01462

[Class]
* Cardiovascular agent
* DG01466  Adrenergic receptor antagonist
* DG01464  beta-Adrenergic receptor antagonist (Beta blocker)

[Members]
* D03170  Bucindolol hydrochloride (USAN)
* D03198  Butoxamine hydrochloride (USAN)
* D07608  Carazolol (INN)
